Organism: Saccharomyces cerevisiae S288C
Source: Saccharomyces Genome Database (part 2 of 6)

- ENA5 (YDR038C), putative Na(+)-exporting P-type ATPase ENA5: microarray RNA expression level, cellular response to stress
- RSM10 (YDR041W), mitochondrial 37S ribosomal protein uS10m RSM10: microarray RNA expression level, cellular response to stress
- YDR042C, uncharacterized protein: microarray RNA expression level, cellular response to stress
- HEM13 (YDR044W), coproporphyrinogen oxidase: microarray RNA expression level, cellular response to stress
- RPC11 (YDR045C), DNA-directed RNA polymerase III core subunit RPC11: microarray RNA expression level, cellular response to stress
- BAP3 (YDR046C), amino acid transporter BAP3: microarray RNA expression level, cellular response to stress
- TPI1 (YDR050C), triose-phosphate isomerase TPI1: microarray RNA expression level, cellular response to stress
- DBF4 (YDR052C), protein serine/threonine kinase activating protein DBF4: microarray RNA expression level
- MAK21 (YDR060W), RNA-binding ribosome biosynthesis protein MAK21: microarray RNA expression level, cellular response to stress
- LCB2 (YDR062W), serine C-palmitoyltransferase LCB2: microarray RNA expression level, cellular response to stress
- RPS13 (YDR064W), 40S ribosomal protein uS15 RPS13: microarray RNA expression level
- SNF11 (YDR073W), Snf11p: microarray RNA expression level, cellular response to stress
- PPH3 (YDR075W), phosphoprotein phosphatase PP4 catalytic subunit PPH3: microarray RNA expression level, cellular response to stress
- SED1 (YDR077W), Sed1p: microarray RNA expression level
- SHU2 (YDR078C), Shu2p: microarray RNA expression level, cellular response to stress
- STN1 (YDR082W), Stn1p: microarray RNA expression level, cellular response to stress
- RRP8 (YDR083W), 25S rRNA (adenine645-N1)-methyltransferase: microarray RNA expression level, cellular response to stress
- VTC5 (YDR089W), Vtc5p: microarray RNA expression level, cellular response to stress
- RLI1 (YDR091C), Fe-S cluster-binding ribosome biosynthesis protein: microarray RNA expression level, cellular response to stress; microarray RNA expression level
- UBC13 (YDR092W), E2 ubiquitin-conjugating protein UBC13: microarray RNA expression level, cellular response to stress
- DNF2 (YDR093W), aminophospholipid-translocating P4-type ATPase DNF2: microarray RNA expression level, cellular response to stress
- GIS1 (YDR096W), histone demethylase GIS1: microarray RNA expression level, cellular response to stress
- MSH6 (YDR097C), mismatch repair ATPase MSH6: microarray RNA expression level, cellular response to stress
- ARX1 (YDR101C), putative hydrolase: microarray RNA expression level, cellular response to stress
- TRS85 (YDR108W), Trs85p: microarray RNA expression level, cellular response to stress
- TMA64 (YDR117C), Tma64p: microarray RNA expression level, cellular response to stress
- VBA4 (YDR119W), Vba4p: microarray RNA expression level, cellular response to stress
- DPB4 (YDR121W), DNA polymerase epsilon noncatalytic subunit: microarray RNA expression level, cellular response to stress
- MTC5 (YDR128W), Mtc5p: microarray RNA expression level, cellular response to stress
- YDR133C: microarray RNA expression level, cellular response to stress
- YCF1 (YDR135C), ATP-binding cassette glutathione S-conjugate transporter YCF1: microarray RNA expression level, cellular response to stress
- RGP1 (YDR137W), Rgp1p: microarray RNA expression level, cellular response to stress
- RUB1 (YDR139C), NEDD8 family protein RUB1: microarray RNA expression level, cellular response to stress
- MTQ2 (YDR140W), S-adenosylmethionine-dependent methyltransferase: microarray RNA expression level, cellular response to stress
- DOP1 (YDR141C), Dop1p: microarray RNA expression level, cellular response to stress
- SAN1 (YDR143C), ubiquitin-protein ligase SAN1: microarray RNA expression level, cellular response to stress
- EKI1 (YDR147W), bifunctional choline kinase/ethanolamine kinase EKI1: microarray RNA expression level, cellular response to stress
- YDR154C: microarray RNA expression level, cellular response to stress; microarray RNA expression level
- RPA14 (YDR156W), DNA-directed RNA polymerase I subunit RPA14: microarray RNA expression level, cellular response to stress
- HOM2 (YDR158W), aspartate-semialdehyde dehydrogenase: microarray RNA expression level, cellular response to stress; microarray RNA expression level
- ACL4 (YDR161W), Acl4p: microarray RNA expression level, cellular response to stress
- CWC15 (YDR163W), U2-type spliceosomal complex subunit CWC15: microarray RNA expression level, cellular response to stress
- TRM82 (YDR165W), Trm82p: microarray RNA expression level, cellular response to stress
- TAF10 (YDR167W), Taf10p: microarray RNA expression level, cellular response to stress
- SEC7 (YDR170C), Arf family guanine nucleotide exchange factor SEC7: microarray RNA expression level, cellular response to stress
- CSN9 (YDR179C), Csn9p: microarray RNA expression level
- NVJ3 (YDR179W-A), Nvj3p: microarray RNA expression level, cellular response to stress
- PLP1 (YDR183W), Plp1p: microarray RNA expression level, cellular response to stress
- ATC1 (YDR184C), Atc1p: microarray RNA expression level, cellular response to stress
- HST4 (YDR191W), NAD-dependent histone deacetylase HST4: microarray RNA expression level, cellular response to stress
- VPS64 (YDR200C), Vps64p: microarray RNA expression level, cellular response to stress
- SPC19 (YDR201W), Spc19p: microarray RNA expression level, cellular response to stress
- RAV2 (YDR202C), Rav2p: microarray RNA expression level, cellular response to stress
- MSC2 (YDR205W), metal cation transporter MSC2: microarray RNA expression level, cellular response to stress
- CPP2 (YDR210W), cysteine-rich palmitoylated domain-containing protein CPP2: microarray RNA expression level, cellular response to stress
- AHA1 (YDR214W), Aha1p: microarray RNA expression level, cellular response to stress
- ADR1 (YDR216W), DNA-binding transcription factor ADR1: microarray RNA expression level, cellular response to stress
- RAD9 (YDR217C), chromatin-binding protein RAD9: microarray RNA expression level, cellular response to stress
- GTB1 (YDR221W), Gtb1p: microarray RNA expression level, cellular response to stress
- YDR222W, uncharacterized protein: microarray RNA expression level, cellular response to stress
- HTA1 (YDR225W), histone H2A: microarray RNA expression level, cellular response to stress
- ADK1 (YDR226W), adenylate kinase ADK1: microarray RNA expression level
- SIR4 (YDR227W), chromatin-silencing protein SIR4: microarray RNA expression level, cellular response to stress
- RTN1 (YDR233C), Rtn1p: microarray RNA expression level, cellular response to stress; microarray RNA expression level
- LYS4 (YDR234W), homoaconitate hydratase LYS4: microarray RNA expression level, cellular response to stress
- PRP42 (YDR235W), mRNA splicing protein PRP42: microarray RNA expression level, cellular response to stress
- FMN1 (YDR236C), riboflavin kinase: microarray RNA expression level, cellular response to stress
- SNU56 (YDR240C), Snu56p: microarray RNA expression level, cellular response to stress
- YDR249C, uncharacterized protein: microarray RNA expression level, cellular response to stress
- RKM4 (YDR257C), ribosomal lysine N-methyltransferase: microarray RNA expression level, cellular response to stress
- YDR262W, uncharacterized protein: microarray RNA expression level, cellular response to stress
- AKR1 (YDR264C), palmitoyltransferase AKR1: microarray RNA expression level, cellular response to stress
- HEL2 (YDR266C), E3 ubiquitin-protein ligase HEL2: microarray RNA expression level, cellular response to stress
- CIA1 (YDR267C), iron-sulfur cluster assembly protein CIA1: microarray RNA expression level, cellular response to stress
- DPP1 (YDR284C), bifunctional diacylglycerol diphosphate phosphatase/phosphatidate phosphatase: microarray RNA expression level, cellular response to stress
- SSD1 (YDR293C), mRNA-binding translational repressor SSD1: microarray RNA expression level, cellular response to stress
- SUR2 (YDR297W), sphingosine hydroxylase: microarray RNA expression level, cellular response to stress
- BFR2 (YDR299W), rRNA-processing protein BFR2: microarray RNA expression level, cellular response to stress
- GPI11 (YDR302W), mannose-ethanolamine phosphotransferase GPI11: microarray RNA expression level, cellular response to stress
- CPR5 (YDR304C), peptidylprolyl isomerase family protein CPR5: microarray RNA expression level, cellular response to stress
- GIC2 (YDR309C), Gic2p: microarray RNA expression level, cellular response to stress; microarray RNA expression level
- PIB1 (YDR313C), phosphatidylinositol-3-phosphate-binding ubiquitin-protein ligase: microarray RNA expression level, cellular response to stress
- ASP1 (YDR321W), asparaginase ASP1: microarray RNA expression level, cellular response to stress
- PEP7 (YDR323C), phosphatidylinositol-3-phosphate binding protein: microarray RNA expression level, cellular response to stress
- UTP4 (YDR324C), small subunit rRNA maturation protein UTP4: microarray RNA expression level, cellular response to stress; microarray RNA expression level
- RQC1 (YDR333C), Rqc1p: microarray RNA expression level, cellular response to stress
- MRX8 (YDR336W), translation initiation/elongation factor MRX8: microarray RNA expression level, cellular response to stress
- FCF1 (YDR339C), rRNA-processing protein FCF1: microarray RNA expression level, cellular response to stress
- YDR341C, arginine--tRNA ligase: microarray RNA expression level, cellular response to stress; microarray RNA expression level
- HXT3 (YDR345C), hexose transporter HXT3: microarray RNA expression level, cellular response to stress
- PAL1 (YDR348C), Pal1p: microarray RNA expression level, cellular response to stress
- SBE2 (YDR351W), Sbe2p: microarray RNA expression level, cellular response to stress
- TRR1 (YDR353W), thioredoxin-disulfide reductase TRR1: microarray RNA expression level, cellular response to stress
- BCP1 (YDR361C), protein-transporting protein BCP1: microarray RNA expression level, cellular response to stress
- TFC6 (YDR362C), transcription factor TFIIIC subunit TFC6: microarray RNA expression level, cellular response to stress
- SEM1 (YDR363W-A), proteasome regulatory particle lid subunit SEM1: microarray RNA expression level, cellular response to stress
- KEI1 (YDR367W), Kei1p: microarray RNA expression level, cellular response to stress
- YPR1 (YDR368W), trifunctional aldehyde reductase/carbonyl reductase (NADPH)/glucose 1-dehydrogenase (NADP(+)) YPR1: microarray RNA expression level, cellular response to stress
- DXO1 (YDR370C), Dxo1p: microarray RNA expression level, cellular response to stress
- FRQ1 (YDR373W), frequenin: microarray RNA expression level, cellular response to stress
- YRA1 (YDR381W), RNA-binding protein YRA1: microarray RNA expression level
- RPP2B (YDR382W), ribosomal protein P2 RPP2B: microarray RNA expression level, cellular response to stress
- EFT2 (YDR385W), elongation factor 2: microarray RNA expression level
- UBA2 (YDR390C), E1 ubiquitin-activating protein UBA2: microarray RNA expression level, cellular response to stress
- IAT4 (YDR391C), Iat4p: microarray RNA expression level, cellular response to stress
- SXM1 (YDR395W), Sxm1p: microarray RNA expression level, cellular response to stress
- UTP5 (YDR398W), Utp5p: microarray RNA expression level, cellular response to stress
- HPT1 (YDR399W), hypoxanthine phosphoribosyltransferase: microarray RNA expression level, cellular response to stress; microarray RNA expression level
- RPB7 (YDR404C), DNA-directed RNA polymerase II subunit RPB7: microarray RNA expression level, cellular response to stress
- MRP20 (YDR405W), mitochondrial 54S ribosomal protein uL23m MRP20: microarray RNA expression level, cellular response to stress
- RRP17 (YDR412W), rRNA-processing protein RRP17: microarray RNA expression level, cellular response to stress
- YDR417C: microarray RNA expression level
- RPL12B (YDR418W), 60S ribosomal protein uL11 RPL12B: microarray RNA expression level
- RAD30 (YDR419W), DNA-directed DNA polymerase eta: microarray RNA expression level, cellular response to stress
- HKR1 (YDR420W), Hkr1p: microarray RNA expression level, cellular response to stress
- SIP1 (YDR422C), Sip1p: microarray RNA expression level, cellular response to stress
- CAD1 (YDR423C), Cad1p: microarray RNA expression level, cellular response to stress
- RPN9 (YDR427W), proteasome regulatory particle lid subunit RPN9: microarray RNA expression level, cellular response to stress
- TIF35 (YDR429C), translation initiation factor eIF3 core subunit g: microarray RNA expression level, cellular response to stress
- GPI17 (YDR434W), GPI-anchor transamidase GPI17: microarray RNA expression level, cellular response to stress
- RPS17B (YDR447C), 40S ribosomal protein eS17 RPS17B: microarray RNA expression level
- UTP6 (YDR449C), snoRNA-binding rRNA-processing protein UTP6: microarray RNA expression level, cellular response to stress
- RPS18A (YDR450W), 40S ribosomal protein uS13 RPS18A: microarray RNA expression level
- YHP1 (YDR451C), Yhp1p: microarray RNA expression level, cellular response to stress
- MFA1 (YDR461W), mating pheromone a: microarray RNA expression level, cellular response to stress; microarray RNA expression level
- YDR467C: microarray RNA expression level, cellular response to stress
- RPL27B (YDR471W), 60S ribosomal protein eL27 RPL27B: microarray RNA expression level, cellular response to stress
- PHO8 (YDR481C), alkaline phosphatase PHO8: microarray RNA expression level, cellular response to stress; microarray RNA expression level
- VPS60 (YDR486C), Vps60p: microarray RNA expression level, cellular response to stress
- PAC11 (YDR488C), dynein intermediate chain: microarray RNA expression level, cellular response to stress
- IZH1 (YDR492W), PAQR-type receptor: microarray RNA expression level, cellular response to stress
- VPS3 (YDR495C), CORVET complex subunit VPS3: microarray RNA expression level, cellular response to stress
- PUF6 (YDR496C), Puf6p: microarray RNA expression level, cellular response to stress
- SEC20 (YDR498C), Sec20p: microarray RNA expression level, cellular response to stress
- SAM2 (YDR502C), methionine adenosyltransferase SAM2: microarray RNA expression level, cellular response to stress
- SMT3 (YDR510W), SUMO family protein SMT3: microarray RNA expression level, cellular response to stress
- URC2 (YDR520C), Urc2p: microarray RNA expression level, cellular response to stress
- SPS1 (YDR523C), putative serine/threonine protein kinase SPS1: microarray RNA expression level, cellular response to stress
- YDR524C-A: microarray RNA expression level, cellular response to stress
- APA2 (YDR530C), bifunctional AP-4-A phosphorylase/ADP sulfurylase: microarray RNA expression level, cellular response to stress
- CAB1 (YDR531W), pantothenate kinase: microarray RNA expression level, cellular response to stress
- HSP31 (YDR533C), glutathione-independent methylglyoxalase: microarray RNA expression level, cellular response to stress
- STL1 (YDR536W), glucose-inactivated glycerol proton symporter STL1: microarray RNA expression level, cellular response to stress
- PAU10 (YDR542W), seripauperin PAU10: microarray RNA expression level, cellular response to stress
- IRC22 (YEL001C), Irc22p: microarray RNA expression level, cellular response to stress
- YEA4 (YEL004W), Yea4p: microarray RNA expression level, cellular response to stress
- NPP2 (YEL016C), nucleotide diphosphatase/phosphodiesterase NPP2: microarray RNA expression level, cellular response to stress
- PMP2 (YEL017C-A), proteolipid ATPase: microarray RNA expression level, cellular response to stress
- SNU13 (YEL026W), RNA binding protein SNU13: microarray RNA expression level
- YEL028W, uncharacterized protein: microarray RNA expression level, cellular response to stress
- BUD16 (YEL029C), putative pyridoxal kinase BUD16: microarray RNA expression level, cellular response to stress
- SPF1 (YEL031W), ion-transporting P-type ATPase SPF1: microarray RNA expression level, cellular response to stress
- HYP2 (YEL034W), translation elongation factor eIF-5A: microarray RNA expression level
- UTR4 (YEL038W), putative acireductone synthase UTR4: microarray RNA expression level, cellular response to stress
- CYC7 (YEL039C), cytochrome c isoform 2: microarray RNA expression level, cellular response to stress
- UTR2 (YEL040W), chitin transglycosylase UTR2: microarray RNA expression level, cellular response to stress
- FRD1 (YEL047C), fumarate reductase: microarray RNA expression level
- RPL12A (YEL054C), 60S ribosomal protein uL11 RPL12A: microarray RNA expression level
- HAT2 (YEL056W), Hat2p: microarray RNA expression level, cellular response to stress
- SDD1 (YEL057C), Sdd1p: microarray RNA expression level, cellular response to stress
- SIT1 (YEL065W), siderophore transporter: microarray RNA expression level, cellular response to stress
- DLD3 (YEL071W), D-lactate dehydrogenase: microarray RNA expression level, cellular response to stress
- MNN1 (YER001W), alpha-1,3-mannosyltransferase MNN1: microarray RNA expression level, cellular response to stress
- PMI40 (YER003C), mannose-6-phosphate isomerase PMI40: microarray RNA expression level, cellular response to stress
- NUG1 (YER006W), RNA-binding GTPase NUG1: microarray RNA expression level, cellular response to stress
- NTF2 (YER009W), Ran GTPase-binding protein NTF2: microarray RNA expression level
- PRE1 (YER012W), proteasome core particle subunit beta 4: microarray RNA expression level, cellular response to stress
- PRP22 (YER013W), DEAH-box ATP-dependent RNA helicase PRP22: microarray RNA expression level, cellular response to stress
- HEM14 (YER014W), oxygen-dependent protoporphyrinogen oxidase: microarray RNA expression level, cellular response to stress
- BIM1 (YER016W), microtubule-binding protein BIM1: microarray RNA expression level, cellular response to stress
- SPC25 (YER018C), kinetochore-associated Ndc80 complex subunit SPC25: microarray RNA expression level, cellular response to stress
- ISC1 (YER019W), inositol phosphosphingolipid phospholipase: microarray RNA expression level, cellular response to stress
- SRB4 (YER022W), Srb4p: microarray RNA expression level, cellular response to stress
- GCD11 (YER025W), translation initiation factor eIF2 subunit gamma: microarray RNA expression level, cellular response to stress; microarray RNA expression level
- SMB1 (YER029C), mRNA splicing protein SMB1: microarray RNA expression level, cellular response to stress
- YPT31 (YER031C), Rab family GTPase YPT31: microarray RNA expression level, cellular response to stress
- ZRG8 (YER033C), Zrg8p: microarray RNA expression level, cellular response to stress
- YER034W, uncharacterized protein: microarray RNA expression level, cellular response to stress
- ARB1 (YER036C), ATP-binding cassette family ATPase ARB1: microarray RNA expression level, cellular response to stress; microarray RNA expression level
- PHM8 (YER037W), bifunctional nucleotidase/lysophosphatidic acid phosphatase: microarray RNA expression level, cellular response to stress
- KRE29 (YER038C), Smc5-Smc6 complex subunit KRE29: microarray RNA expression level
- GLN3 (YER040W), nitrogen-responsive transcriptional regulator GLN3: microarray RNA expression level, cellular response to stress
- ERG28 (YER044C), Erg28p: microarray RNA expression level, cellular response to stress
- ACA1 (YER045C), Aca1p: microarray RNA expression level, cellular response to stress
- SPO73 (YER046W), Spo73p: microarray RNA expression level, cellular response to stress
- ISD11 (YER048W-A), Isd11p: microarray RNA expression level, cellular response to stress
- HOM3 (YER052C), aspartate kinase: microarray RNA expression level, cellular response to stress; microarray RNA expression level
- HIS1 (YER055C), ATP phosphoribosyltransferase: microarray RNA expression level, cellular response to stress
- FCY2 (YER056C), purine-cytosine permease: microarray RNA expression level, cellular response to stress; microarray RNA expression level
- RPL34A (YER056C-A), 60S ribosomal protein eL34 RPL34A: microarray RNA expression level, cellular response to stress; microarray RNA expression level
- GPP2 (YER062C), glycerol-1-phosphatase GPP2: microarray RNA expression level, cellular response to stress
- THO1 (YER063W), Tho1p: microarray RNA expression level, cellular response to stress
- ARG5,6 (YER069W), bifunctional acetylglutamate kinase/N-acetyl-gamma-glutamyl-phosphate reductase: microarray RNA expression level, cellular response to stress
- ALD5 (YER073W), aldehyde dehydrogenase (NAD(P)(+)) ALD5: microarray RNA expression level
- RPS24A (YER074W), 40S ribosomal protein eS24 RPS24A: microarray RNA expression level, cellular response to stress
- YER076C, uncharacterized protein: microarray RNA expression level, cellular response to stress
- SER3 (YER081W), phosphoglycerate dehydrogenase SER3: microarray RNA expression level, cellular response to stress
- UTP7 (YER082C), Utp7p: microarray RNA expression level, cellular response to stress
- PTC2 (YER089C), type 2C protein phosphatase PTC2: microarray RNA expression level, cellular response to stress
- MET6 (YER091C), 5-methyltetrahydropteroyltriglutamate-homocysteine S-methyltransferase: microarray RNA expression level
- AIM11 (YER093C-A), Aim11p: microarray RNA expression level, cellular response to stress
- PUP3 (YER094C), proteasome core particle subunit beta 3: microarray RNA expression level, cellular response to stress
- SHC1 (YER096W), Shc1p: microarray RNA expression level, cellular response to stress
- RPS8B (YER102W), 40S ribosomal protein eS8 RPS8B: microarray RNA expression level
- SSA4 (YER103W), Hsp70 family chaperone SSA4: microarray RNA expression level, cellular response to stress
- RTT105 (YER104W), Rtt105p: microarray RNA expression level, cellular response to stress
- MAM1 (YER106W), Mam1p: microarray RNA expression level, cellular response to stress
- KAP123 (YER110C), karyopherin KAP123: microarray RNA expression level, cellular response to stress
- LSM4 (YER112W), U6 snRNA complex subunit LSM4: microarray RNA expression level, cellular response to stress
- RPL23B (YER117W), 60S ribosomal protein uL14 RPL23B: microarray RNA expression level
- AVT6 (YER119C), aspartate/glutamate transporter: microarray RNA expression level, cellular response to stress
- YER121W, uncharacterized protein: microarray RNA expression level, cellular response to stress
- DSE1 (YER124C), Dse1p: microarray RNA expression level, cellular response to stress
- NSA2 (YER126C), rRNA-processing protein NSA2: microarray RNA expression level, cellular response to stress
- LCP5 (YER127W), small subunit rRNA maturation protein LCP5: microarray RNA expression level, cellular response to stress
- COM2 (YER130C), Com2p: microarray RNA expression level, cellular response to stress
- RPS26B (YER131W), 40S ribosomal protein eS26 RPS26B: microarray RNA expression level
- PMD1 (YER132C), Pmd1p: microarray RNA expression level, cellular response to stress
- YER137C, uncharacterized protein: microarray RNA expression level, cellular response to stress
- COX15 (YER141W), Cox15p: microarray RNA expression level, cellular response to stress
- FTR1 (YER145C), high-affinity iron permease FTR1: microarray RNA expression level, cellular response to stress; microarray RNA expression level
- SPT15 (YER148W), TATA-binding protein: microarray RNA expression level, cellular response to stress
- SPI1 (YER150W), Spi1p: microarray RNA expression level, cellular response to stress
- YER152C, 2-aminoadipate transaminase: microarray RNA expression level, cellular response to stress
- OXA1 (YER154W), membrane insertase OXA1: microarray RNA expression level, cellular response to stress
- MYG1 (YER156C), Myg1p: microarray RNA expression level, cellular response to stress
- YER158C, uncharacterized protein: microarray RNA expression level, cellular response to stress; microarray RNA expression level
- BUR6 (YER159C), negative cofactor 2 transcription regulator complex subunit BUR6: microarray RNA expression level, cellular response to stress
- RAD4 (YER162C), Rad4p: microarray RNA expression level, cellular response to stress
- GCG1 (YER163C), gamma-glutamylcyclotransferase: microarray RNA expression level, cellular response to stress
- RPH1 (YER169W), Rph1p: microarray RNA expression level, cellular response to stress
- RAD24 (YER173W), Rad24p: microarray RNA expression level, cellular response to stress
- GRX4 (YER174C), monothiol glutaredoxin GRX4: microarray RNA expression level, cellular response to stress
- ECM32 (YER176W), RNA helicase: microarray RNA expression level, cellular response to stress
- PDA1 (YER178W), pyruvate dehydrogenase (acetyl-transferring) subunit E1 alpha: microarray RNA expression level, cellular response to stress
- ISC10 (YER180C), Isc10p: microarray RNA expression level, cellular response to stress
- FAU1 (YER183C), 5-formyltetrahydrofolate cyclo-ligase: microarray RNA expression level, cellular response to stress
- YER187W, uncharacterized protein: microarray RNA expression level, cellular response to stress
- YER188W, uncharacterized protein: microarray RNA expression level, cellular response to stress
- DEG1 (YFL001W), pseudouridine synthase DEG1: microarray RNA expression level, cellular response to stress
- MSH4 (YFL003C), MutS family protein MSH4: microarray RNA expression level, cellular response to stress
- SMC1 (YFL008W), cohesin subunit SMC1: microarray RNA expression level, cellular response to stress
- HXT10 (YFL011W), hexose transporter HXT10: microarray RNA expression level, cellular response to stress
- IES1 (YFL013C), Ies1p: microarray RNA expression level, cellular response to stress
- HSP12 (YFL014W), lipid-binding protein HSP12: microarray RNA expression level, cellular response to stress; microarray RNA expression level
- PAU5 (YFL020C), seripauperin PAU5: microarray RNA expression level, cellular response to stress
- FRS2 (YFL022C), phenylalanine--tRNA ligase subunit alpha: microarray RNA expression level, cellular response to stress
- BUD27 (YFL023W), prefoldin-like protein: microarray RNA expression level, cellular response to stress
- EPL1 (YFL024C), Epl1p: microarray RNA expression level
- STE2 (YFL026W), alpha-factor pheromone receptor STE2: microarray RNA expression level, cellular response to stress; microarray RNA expression level
- GYP8 (YFL027C), GTPase-activating protein GYP8: microarray RNA expression level, cellular response to stress; microarray RNA expression level
- HAC1 (YFL031W), transcription factor HAC1: microarray RNA expression level, cellular response to stress
- RPL22B (YFL034C-A), 60S ribosomal protein eL22 RPL22B: microarray RNA expression level, cellular response to stress; microarray RNA expression level
- ACT1 (YFL039C), actin: microarray RNA expression level, cellular response to stress
- LAM5 (YFL042C), Lam5p: microarray RNA expression level, cellular response to stress
- OTU1 (YFL044C), ubiquitin-specific protease OTU1: microarray RNA expression level, cellular response to stress
- SEC53 (YFL045C), phosphomannomutase SEC53: microarray RNA expression level, cellular response to stress
- RGD2 (YFL047W), GTPase-activating protein RGD2: microarray RNA expression level, cellular response to stress; microarray RNA expression level
- EMP47 (YFL048C), Emp47p: microarray RNA expression level, cellular response to stress
- AAD16 (YFL057C), pseudo: microarray RNA expression level, cellular response to stress
- YFL064C, uncharacterized protein: microarray RNA expression level
- LOC1 (YFR001W), Loc1p: microarray RNA expression level, cellular response to stress
- YFR006W, putative Xaa-Pro dipeptidase: microarray RNA expression level, cellular response to stress
- GCN20 (YFR009W), putative AAA family ATPase GCN20: microarray RNA expression level, cellular response to stress
- GSY1 (YFR015C), glycogen (starch) synthase GSY1: microarray RNA expression level, cellular response to stress
- YFR018C, uncharacterized protein: microarray RNA expression level, cellular response to stress
- CSS2 (YFR020W), Css2p: microarray RNA expression level, cellular response to stress
- ROG3 (YFR022W), Rog3p: microarray RNA expression level, cellular response to stress
- PES4 (YFR023W), Pes4p: microarray RNA expression level, cellular response to stress
- ULI1 (YFR026C), Uli1p: microarray RNA expression level, cellular response to stress
- RPL2A (YFR031C-A), 60S ribosomal protein uL2 RPL2A: microarray RNA expression level, cellular response to stress; microarray RNA expression level
- RPL29 (YFR032C-A), 60S ribosomal protein eL29 RPL29: microarray RNA expression level
- PHO4 (YFR034C), phosphate-sensing transcription factor PHO4: microarray RNA expression level, cellular response to stress
- OSW7 (YFR039C), Osw7p: microarray RNA expression level, cellular response to stress
- BNA6 (YFR047C), nicotinate-nucleotide diphosphorylase (carboxylating): microarray RNA expression level, cellular response to stress
- PRE4 (YFR050C), proteasome core particle subunit beta 7: microarray RNA expression level, cellular response to stress
- HXK1 (YFR053C), hexokinase 1: microarray RNA expression level
- ERG26 (YGL001C), sterol-4-alpha-carboxylate 3-dehydrogenase (decarboxylating): microarray RNA expression level, cellular response to stress
- LEU1 (YGL009C), 3-isopropylmalate dehydratase LEU1: microarray RNA expression level, cellular response to stress
- ERG4 (YGL012W), delta(24(24(1)))-sterol reductase: microarray RNA expression level, cellular response to stress
- PDR1 (YGL013C), drug-responsive transcription factor PDR1: microarray RNA expression level, cellular response to stress
- PUF4 (YGL014W), Puf4p: microarray RNA expression level, cellular response to stress
- ALK1 (YGL021W), protein kinase ALK1: microarray RNA expression level, cellular response to stress
- PIB2 (YGL023C), Pib2p: microarray RNA expression level, cellular response to stress
- CWH41 (YGL027C), mannosyl-oligosaccharide glucosidase: microarray RNA expression level, cellular response to stress
- SCW11 (YGL028C), putative glucan endo-1,3-beta-D-glucosidase: microarray RNA expression level
- CGR1 (YGL029W), Cgr1p: microarray RNA expression level, cellular response to stress
- RPL30 (YGL030W), 60S ribosomal protein eL30 RPL30: microarray RNA expression level
- RPL24A (YGL031C), 60S ribosomal protein eL24 RPL24A: microarray RNA expression level, cellular response to stress; microarray RNA expression level
- AGA2 (YGL032C), Aga2p: microarray RNA expression level, cellular response to stress; microarray RNA expression level
- HOP2 (YGL033W), Hop2p: microarray RNA expression level
- OCH1 (YGL038C), initiation-specific alpha-1,6-mannosyltransferase: microarray RNA expression level, cellular response to stress
- YGL039W, carbonyl reductase (NADPH-dependent): microarray RNA expression level, cellular response to stress
- RNA15 (YGL044C), Rna15p: microarray RNA expression level, cellular response to stress
- RPT6 (YGL048C), proteasome regulatory particle base subunit RPT6: microarray RNA expression level, cellular response to stress
- ERV14 (YGL054C), cornichon family protein: microarray RNA expression level
- OLE1 (YGL055W), stearoyl-CoA 9-desaturase: microarray RNA expression level, cellular response to stress
- DUO1 (YGL061C), Duo1p: microarray RNA expression level, cellular response to stress
- PUS2 (YGL063W), pseudouridine synthase PUS2: microarray RNA expression level, cellular response to stress
- MRH4 (YGL064C), ATP-dependent RNA helicase: microarray RNA expression level, cellular response to stress
- ALG2 (YGL065C), GDP-Man:Man(1)GlcNAc(2)-PP-dolichol alpha-1,3-mannosyltransferase: microarray RNA expression level, cellular response to stress
- RPB9 (YGL070C), DNA-directed RNA polymerase II core subunit RPB9: microarray RNA expression level, cellular response to stress
- AFT1 (YGL071W), DNA-binding transcription factor AFT1: microarray RNA expression level, cellular response to stress
- HSF1 (YGL073W), stress-responsive transcription factor HSF1: microarray RNA expression level, cellular response to stress
- MPS2 (YGL075C), Mps2p: microarray RNA expression level, cellular response to stress
- RPL7A (YGL076C), 60S ribosomal protein uL30 RPL7A: microarray RNA expression level
- DBP3 (YGL078C), RNA-dependent ATPase DBP3: microarray RNA expression level, cellular response to stress
- VPS45 (YGL095C), Vps45p: microarray RNA expression level, cellular response to stress; microarray RNA expression level
- USE1 (YGL098W), SNAP receptor USE1: microarray RNA expression level, cellular response to stress
- LSG1 (YGL099W), ribosome biogenesis GTPase LSG1: microarray RNA expression level, cellular response to stress
- YGL102C: microarray RNA expression level
- RPL28 (YGL103W), 60S ribosomal protein uL15 RPL28: microarray RNA expression level, cellular response to stress; microarray RNA expression level
- ARC1 (YGL105W), Arc1p: microarray RNA expression level
- RMD9 (YGL107C), Rmd9p: microarray RNA expression level, cellular response to stress
- NSA1 (YGL111W), ribosome biosynthesis protein NSA1: microarray RNA expression level, cellular response to stress
- PRP43 (YGL120C), DEAH-box ATP-dependent RNA helicase PRP43: microarray RNA expression level, cellular response to stress; microarray RNA expression level
- GPG1 (YGL121C), Gpg1p: microarray RNA expression level, cellular response to stress
- RPS2 (YGL123W), 40S ribosomal protein uS5 RPS2: microarray RNA expression level
- MET13 (YGL125W), methylenetetrahydrofolate reductase (NAD(P)H) MET13: microarray RNA expression level, cellular response to stress
- SCS3 (YGL126W), fatty acyl-CoA diphosphatase: microarray RNA expression level, cellular response to stress
- SOH1 (YGL127C), mediator complex subunit SOH1: microarray RNA expression level, cellular response to stress
- CEG1 (YGL130W), mRNA guanylyltransferase: microarray RNA expression level, cellular response to stress
- SNT2 (YGL131C), DNA-binding E3 ubiquitin-protein ligase SNT2: microarray RNA expression level, cellular response to stress
- RPL1B (YGL135W), 60S ribosomal protein uL1 RPL1B: chromatin immunoprecipitation-chip; microarray RNA expression level
- MRM2 (YGL136C), 21S rRNA (uridine2791-2'-O) methyltransferase: chromatin immunoprecipitation-chip
- ROG1 (YGL144C), putative lipase ROG1: microarray RNA expression level, cellular response to stress
- RPL9A (YGL147C), 60S ribosomal protein uL6 RPL9A: microarray RNA expression level, cellular response to stress
- PEX14 (YGL153W), Pex14p: microarray RNA expression level, cellular response to stress
- ARI1 (YGL157W), carbonyl reductase (NADPH-dependent) ARI1: microarray RNA expression level, cellular response to stress
- SUT1 (YGL162W), Sut1p: microarray RNA expression level, cellular response to stress
- CUP2 (YGL166W), Cup2p: microarray RNA expression level, cellular response to stress
- ROK1 (YGL171W), RNA-dependent ATPase ROK1: microarray RNA expression level, cellular response to stress
- NUP49 (YGL172W), FG-nucleoporin NUP49: microarray RNA expression level, cellular response to stress
- BUD13 (YGL174W), Bud13p: microarray RNA expression level, cellular response to stress
- TOS3 (YGL179C), serine/threonine protein kinase TOS3: microarray RNA expression level, cellular response to stress
- STR3 (YGL184C), cystathionine beta-lyase STR3: microarray RNA expression level, cellular response to stress
- YGL185C, putative hydroxyacid dehydrogenase: microarray RNA expression level, cellular response to stress
- TPN1 (YGL186C), Tpn1p: microarray RNA expression level, cellular response to stress
- YGL188C: microarray RNA expression level, cellular response to stress
- RPS26A (YGL189C), 40S ribosomal protein eS26 RPS26A: microarray RNA expression level, cellular response to stress; microarray RNA expression level
- YGL193C, uncharacterized protein: microarray RNA expression level, cellular response to stress
- GCN1 (YGL195W), Gcn1p: microarray RNA expression level, cellular response to stress
- YGL204C, uncharacterized protein: microarray RNA expression level, cellular response to stress
- SPT16 (YGL207W), chromatin-remodeling protein SPT16: microarray RNA expression level, cellular response to stress
- MIG2 (YGL209W), Mig2p: microarray RNA expression level
- CLG1 (YGL215W), Clg1p: microarray RNA expression level, cellular response to stress
- MDM34 (YGL219C), ERMES complex subunit MDM34: microarray RNA expression level, cellular response to stress
- BOL2 (YGL220W), Bol2p: microarray RNA expression level, cellular response to stress
- NIF3 (YGL221C), Nif3p: microarray RNA expression level, cellular response to stress
- VRG4 (YGL225W), GDP-mannose transporter: microarray RNA expression level, cellular response to stress
- SHE10 (YGL228W), She10p: microarray RNA expression level, cellular response to stress
- TAN1 (YGL232W), putative tRNA acetyltransferase: microarray RNA expression level, cellular response to stress
- MTO1 (YGL236C), tRNA modification protein MTO1: microarray RNA expression level, cellular response to stress
- GUS1 (YGL245W), glutamate--tRNA ligase GUS1: microarray RNA expression level
- RAI1 (YGL246C), decapping nuclease: microarray RNA expression level, cellular response to stress
- BRR6 (YGL247W), Brr6p: microarray RNA expression level, cellular response to stress
- PDE1 (YGL248W), 3',5'-cyclic-nucleotide phosphodiesterase PDE1: microarray RNA expression level, cellular response to stress
- HXK2 (YGL253W), hexokinase 2: microarray RNA expression level, cellular response to stress; microarray RNA expression level

Regulator: SFP1
Regulator gene: YLR403W, zinc-coordinating transcription factor SFP1
